Pathway figure: Deubiquitination in the Wnt signaling pathway
Paper: Regulation of Wnt Signaling through Ubiquitination and Deubiquitination in Cancers. Hong-Beom Park, et al. Int J Mol Sci. 2020 Jun;21(11):3904. PMC7311976, F5
Possible Homo sapiens genes, matched automatically to the figure's text: USP6, LRP6, LRP5, USP7, APC, USP34, USP4, USP44, USP14, CYLD, USP9X, CTNNB1, USP47, USP51, USP25

Caption: Deubiquitination in the Wnt signaling pathway. Deubiquitination of the Wnt signaling pathway by DUBs mainly functions to increase the stability of proteins, detaching ubiquitin from the target protein. DUBs associated with Wnt signaling pathway are mostly members of the USP family.
